Biosynthetic pathway of chaetoglobosin A
Coordinated and Iterative Enzyme Catalysis in Fungal Polyketide Biosynthesis. Leibniz Hang, et al. ACS Catal. ;6(9):5935-5945. PMC5436725, F5

Biosynthetic pathway of chaetoglobosin A. The polyketide products produced from an iterative PKS are highlighted in blue and oxidative tailoring produced from an iterative oxygenase are highlighted in red.
